MNXR171026: eupatolide synthase

Reaction: H(+) (MNXM1) + 6alpha,8beta-hydroxygermacra-1(10),4,11(13)-trien-12-oate (MNXM746733) = eupatolide (MNXM52962) + H2O (WATER)
Mass and charge balanced.
Compounds:
- H(+) (MNXM1; mnx:PROTON), H, charge 1, SMILES [H+]
- 6alpha,8beta-hydroxygermacra-1(10),4,11(13)-trien-12-oate (MNXM746733; chebi:142466), C15H21O4, charge -1, SMILES C=C(C(=O)[O-])[C@H]1[C@H](O)/C=C(\C)CC/C=C(\C)C[C@H]1O
- eupatolide (MNXM52962; chebi:4935), C15H20O3, charge 0, SMILES C=C1C(=O)O[C@@H]2/C=C(\C)CC/C=C(\C)C[C@@H](O)[C@@H]12
- H2O (WATER; mnx:WATER), H2O, charge 0, SMILES [H]O[H]
EC numbers: 1.14.14.169 (eupatolide synthase)

The same reaction in each source database:
- KEGG R12268: 6alpha,8beta-Dihydroxygermacra-1(10),4,11(13)-trien-12-oate <=> Eupatolide + H2O
- MetaCyc RXN-20053: 6alpha,8beta-dihydroxy-germacra-1(10),4,11(13)-trien-12-oate + H+ => eupatolide + H2O
- Rhea 58020: 6alpha,8beta-hydroxygermacra-1(10),4,11(13)-trien-12-oate + H(+) = eupatolide + H2O
